A drug

Properties:
- Formula: C20H33N3O4. HCl
- Exact mass: 415.2238
- Mol weight: 415.95

Efficacy:
- Antihypertensive, Vasodilator, beta1-Adrenergic receptor antagonist

Targets:
- ADRB1

Pathways of the targets:
- Neuroactive ligand-receptor interaction (hsa04080)
- Adrenergic signaling in cardiomyocytes (hsa04261)

Class:
- Cardiovascular agent
- DG01466  Adrenergic receptor antagonist
- DG01464  beta-Adrenergic receptor antagonist (Beta blocker)
- DG01461  beta1-Adrenergic receptor antagonist
- DG03231  Antihypertensive

The drug described above: Celiprolol hydrochloride (JAN/USAN)
KEGG drug D01741
Also called: Selectol (TN)

Classification:
- Anatomical Therapeutic Chemical (ATC) classification > C CARDIOVASCULAR SYSTEM > C07 BETA BLOCKING AGENTS > C07A BETA BLOCKING AGENTS > C07AB Beta blocking agents, selective > C07AB08 Celiprolol
- Therapeutic category of drugs in Japan > 2  Agents affecting individual organs > 21  Cardiovascular agents > 214  Antihypertensives > 2149  Others
- Drug groups > Cardiovascular agent > DG01466  Adrenergic receptor antagonist > DG01464  beta-Adrenergic receptor antagonist (Beta blocker) > DG01461  beta1-Adrenergic receptor antagonist > DG00317  Celiprolol
- Drug groups > Cardiovascular agent > DG03231  Antihypertensive > DG00317  Celiprolol
- Drug classes > Cardiovascular agent > DG03231  Antihypertensive
- Target-based classification of drugs > G Protein-coupled receptors > Rhodopsin family > Adrenaline > ADRB1

Comment:
- Propranolol derivative
- Therapeutic category: 2149
- ATC code: C07AB08
- Chemical structure group: DG00317
- Product (DG00317): D01741<JP>

Cross-references:
- CAS: 57470-78-7
- PubChem: 7848804
- ChEBI: 31385
- LigandBox: D01741
- NIKKAJI: J300.134B
